Rituximab in the Treatment of Interstitial Lung Diseases Related to Anti-Melanoma Differentiation-Associated Gene 5 Dermatomyositis: A Systematic Review
Rituximab in the Treatment of Interstitial Lung Diseases Related to Anti-Melanoma Differentiation-Associated Gene 5 Dermatomyositis: A Systematic Review. Chenjia He, et al. Front Immunol. 2021;12:820163. PMC8803653, F2

Schematic representation of the hypothesized pathogenesis in anti-MDA5 DM-ILD. MDA5 protein can recognizes viral dsRNA then activates IFN-I pathway. Activation of the IFN-I system promote the production of MDA5 and cause MDA5 overexpression. Abnormal accumulation of MDA5 protein may lead to a loss of immune tolerance, resulting in the production of anti-MDA5 autoAb. Anti-MDA5 autoAbs may potential contribute to the pathogenesis through binding to MDA5 on cell surface, forming immune complexes, and interacting with cytoplasmic MDA5. In the lungs, CX3CL1 can be produced by endothelial cells when exposed to IFN-I and induce recruitment of alveolar M2 macrophages. Local production of TGF-β by M2 macrophages directly promotes pulmonary fibrosis. CD4+CXCR4+ T cell subset in anti-MDA5 DM-ILD can produce profibrotic agents (TGF-β, α-SMA, collagen I, and IL-21). The process of activated neutrophils releasing NETs could expose MDA5 autoantigens. MDA5, melanoma differentiation-associated gene 5; DM, dermatomyositis; ILD, interstitial lung disease; autoAb, autoantibody; RTX, rituximab; dsRNA, double-stranded ribose nucleic acid; NETs, neutrophil extracellular traps; NETosis, neutrophil extracellular traps externalization process; IFN-I, type I interferon; TGF-β, transformation growth factor-β; α-SMA, α-smooth muscle actin.

Candidate Homo sapiens genes, from OCR of the figure and alias matching: CX3CL1, CXCR4, CD4
